MNXR135603: reaction in the MetaNetX namespace

Reaction: Thermocryptoxanthin-15 = thermozeaxanthin-17
Not balanced or not checked.
Compounds:
- Thermocryptoxanthin-15 (MNXM1367302; seedM:cpd14679), C61H94O7, charge 0, SMILES CC1=C(/C=C/C(C)=C/C=C/C(C)=C/C=C/C=C(C)/C=C/C=C(C)/C=C/C2=C(C)C[C@@H](OC3O[C@H](COC(=O)CCCCCCCCCCCC(C)C)[C@@H](O)[C@H](O)[C@H]3O)CC2(C)C)C(C)(C)CCC1
- thermozeaxanthin-17 (MNXM1372479; chebi:80207), C63H98O8, charge 0, SMILES CC1=C(/C=C/C(C)=C/C=C/C(C)=C/C=C/C=C(C)/C=C/C=C(C)/C=C/C2=C(C)C[C@@H](O[C@@H]3O[C@H](COC(=O)CCCCCCCCCCCCCC(C)C)[C@@H](O)[C@H](O)[C@H]3O)CC2(C)C)C(C)(C)C[C@H](O)C1

The same reaction in each source database:
- ModelSEED rxn07421: Thermocryptoxanthin-15 = Thermozeaxanthin-17
